Siroheme biosynthesis in Citrobacter koseri (strain ATCC BAA-895 / CDC 4225-83 / SGSC4696)

Class: Porphyrin-containing compound metabolism

Sub-pathway: precorrin-2 from uroporphyrinogen III
Step 1 of 1: Siroheme synthase, gene cysG (CKO_04792), UniProt A8AQS4, EC 2.1.1.107, 1.3.1.76, 4.99.1.4
  uroporphyrinogen III + 2 S-adenosyl-L-methionine = precorrin-2 + 2 S-adenosyl-L-homocysteine + H(+) [RHEA:32459]
  precorrin-2 + NAD(+) = sirohydrochlorin + NADH + 2 H(+) [RHEA:15613]
  siroheme + 2 H(+) = sirohydrochlorin + Fe(2+) [RHEA:24360]
  Function: Multifunctional enzyme that catalyzes the SAM-dependent methylations of uroporphyrinogen III at position C-2 and C-7 to form precorrin-2 via precorrin-1. Then it catalyzes the NAD-dependent ring dehydrogenation of precorrin-2 to yield sirohydrochlorin. Finally, it catalyzes the ferrochelation of sirohydrochlorin to yield siroheme.
  Evidence for the pathway: by sequence model

Sub-pathway: sirohydrochlorin from precorrin-2
Step 1 of 1: Siroheme synthase, gene cysG (CKO_04792), UniProt A8AQS4, EC 2.1.1.107, 1.3.1.76, 4.99.1.4
  uroporphyrinogen III + 2 S-adenosyl-L-methionine = precorrin-2 + 2 S-adenosyl-L-homocysteine + H(+) [RHEA:32459]
  precorrin-2 + NAD(+) = sirohydrochlorin + NADH + 2 H(+) [RHEA:15613]
  siroheme + 2 H(+) = sirohydrochlorin + Fe(2+) [RHEA:24360]
  Function: Multifunctional enzyme that catalyzes the SAM-dependent methylations of uroporphyrinogen III at position C-2 and C-7 to form precorrin-2 via precorrin-1. Then it catalyzes the NAD-dependent ring dehydrogenation of precorrin-2 to yield sirohydrochlorin. Finally, it catalyzes the ferrochelation of sirohydrochlorin to yield siroheme.
  Evidence for the pathway: by sequence model

Sub-pathway: siroheme from sirohydrochlorin
Step 1 of 1: Siroheme synthase, gene cysG (CKO_04792), UniProt A8AQS4, EC 2.1.1.107, 1.3.1.76, 4.99.1.4
  uroporphyrinogen III + 2 S-adenosyl-L-methionine = precorrin-2 + 2 S-adenosyl-L-homocysteine + H(+) [RHEA:32459]
  precorrin-2 + NAD(+) = sirohydrochlorin + NADH + 2 H(+) [RHEA:15613]
  siroheme + 2 H(+) = sirohydrochlorin + Fe(2+) [RHEA:24360]
  Function: Multifunctional enzyme that catalyzes the SAM-dependent methylations of uroporphyrinogen III at position C-2 and C-7 to form precorrin-2 via precorrin-1. Then it catalyzes the NAD-dependent ring dehydrogenation of precorrin-2 to yield sirohydrochlorin. Finally, it catalyzes the ferrochelation of sirohydrochlorin to yield siroheme.
  Evidence for the pathway: by sequence model
